Curated chemical-gene interactions, Comparative Toxicogenomics Database
Organism: Mus musculus

The compound results in decreased activity of protein:
- Ctsb (PMID 25237059)

Interactions in context:
- the compound inhibits the reaction [Mercuric Chloride results in increased expression of IFNG mRNA] (PMID 25237059)
- the compound inhibits the reaction [Mercury results in increased expression of IFNG mRNA] (PMID 25237059)
- the compound inhibits the reaction [Mercuric Chloride results in increased expression of IL1B mRNA] (PMID 25237059)
- the compound inhibits the reaction [Mercury results in increased expression of IL1B mRNA] (PMID 25237059)
- the compound inhibits the reaction [Mercuric Chloride results in increased expression of NLRP3 mRNA] (PMID 25237059)
- the compound inhibits the reaction [Mercury results in increased expression of NLRP3 mRNA] (PMID 25237059)
- the compound inhibits the reaction [Mercuric Chloride results in increased expression of TNF mRNA] (PMID 25237059)
- the compound inhibits the reaction [Mercury results in increased expression of TNF mRNA] (PMID 25237059)

Effects on cell and tissue processes:
- the compound inhibits the reaction [Mercuric Chloride results in increased positive regulation of CD4-positive, alpha-beta T cell activation], in CD4-Positive T-Lymphocytes (PMID 25237059)
- the compound inhibits the reaction [Mercury results in increased positive regulation of CD4-positive, alpha-beta T cell activation], in CD4-Positive T-Lymphocytes (PMID 25237059)
- the compound inhibits the reaction [Mercuric Chloride results in increased positive regulation of cytokine production involved in inflammatory response], in Skin (PMID 25237059)
- the compound inhibits the reaction [Mercury results in increased positive regulation of cytokine production involved in inflammatory response], in Skin (PMID 25237059)
- the compound inhibits the reaction [Mercuric Chloride results in increased positive regulation of immunoglobulin production], in Serum (PMID 25237059)
- the compound inhibits the reaction [Mercury results in increased positive regulation of immunoglobulin production], in Serum (PMID 25237059)

Compound: N-(3-propylcarbamoyloxirane-2-carbonyl)-isoleucyl-proline (MeSH C068250)
